Signaling network of endothelial, antioxidative, metabolic, and lipoprotein biomarkers and their effect on vascular tone through exercise (EC: endothelial cell; VSMC: vascular smooth muscle cell)
Molecular Mechanisms of Vascular Tone in Exercising Pediatric Populations: A Comprehensive Overview on Endothelial, Antioxidative, Metabolic and Lipoprotein Signaling Molecules. Jonas Haferanke, et al. Int J Mol Sci. 2025 Feb;26(3). PMC11817131, F1

Overview of the signaling network of endothelial, antioxidative, metabolic, and lipoprotein biomarkers and their effect on vascular tone through exercise (EC: endothelial cell; VSMC: vascular smooth muscle cell). HDL and LDL are predominantly synthesized in the liver, leptin is primarily secreted by adipose tissue, and fT3 is produced in the thyroid gland. The bloodstream serves as the central transport medium, delivering these molecules to their respective target sites. Upon binding to their cellular receptors, each biomarker activates its respective pathway, ultimately leading to eNOS activation and subsequent NO release. By contrast, the LDL–LOX-1 signaling pathway leads to an inhibition of eNOS, reducing NO production

Automatic matches of the figure's words to Homo sapiens gene names (unchecked): EDNRA, AKT1, AKT2, AKT3, PIK3CA, PIK3CB, PIK3CD, PIK3CG, PIK3R3, PIK3R4, PIK3R5, PIK3R6, PIK3R1, PIK3R2, EDNRB, NOS3, ENO4, FGFR3, ATP8A2, THRA, ADCY1, ADCY2, ADCY3, ADCY4, ADCY5, ADCY6, ADCY7, ADCY8, ADCY9, ADCY10, SOD1, SOD2, SOD3, GC, MTG1, GPX1, GPX2, GPX3, GPX4, GPX5, GPX6, GPX7, GPX8, DECR1, CYBA, CYBB, DUOX1, DUOX2, NCF1, NCF2, NCF4, NOX1, NOX3, NOX4, NOX5, RAC1, SRC, SCARB1, HSD11B1, ALB, APOA1, APOA2, APOE, CLU, MAPK1, MAPK3, MAPK11, MAPK12, MAPK13, MAPK14, MAPK8, MAPK9, MAPK10, MMP14, RHOA, RNASE1, OLR1
